Pathway: ubiquinone biosynthesis
Organism: Gillisella ampelina (strain ATCC BAA-846 / DSM 112012 / S4) (Agrobacterium vitis)

Class: Cofactor biosynthesis

Member: Ubiquinone/menaquinone biosynthesis C-methyltransferase UbiE, gene ubiE (Avi_0388), UniProt B9JZF4, EC 2.1.1.163, 2.1.1.201
  a 2-demethylmenaquinol + S-adenosyl-L-methionine = a menaquinol + S-adenosyl-L-homocysteine + H(+) [RHEA:42640]
  a 2-methoxy-6-(all-trans-polyprenyl)benzene-1,4-diol + S-adenosyl-L-methionine = a 5-methoxy-2-methyl-3-(all-trans-polyprenyl)benzene-1,4-diol + S-adenosyl-L-homocysteine + H(+) [RHEA:28286]
  Evidence for the pathway: by sequence model
